diphenyleneiodonium
Bos taurus, Comparative Toxicogenomics Database, MeSH C007517

Diphenyleneiodonium results in increased expression of mRNA:
- ANGPT2 (PMID 10854229)

Diphenyleneiodonium affects the expression of protein:
- HMOX1 (PMID 19131585)

Interactions in context:
- diphenyleneiodonium promotes the reaction [Oxygen deficiency results in increased expression of ANGPT2 mRNA] (PMID 10854229)

Effects on cell and tissue processes:
- diphenyleneiodonium inhibits the reaction [[fumonisin B1 results in increased positive regulation of extracellular matrix constituent secretion] which results in increased DNA transport], in Neutrophils, Extracellular Traps (PMID 32659472)
- diphenyleneiodonium inhibits the reaction [fumonisin B1 results in increased positive regulation of extracellular matrix constituent secretion], in Neutrophils, Extracellular Traps (PMID 32659472)
- diphenyleneiodonium inhibits the reaction [fumonisin B1 results in increased positive regulation of reactive oxygen species biosynthetic process], in Neutrophils (PMID 32659472)
- diphenyleneiodonium inhibits the reaction [Heparin results in increased sperm capacitation], in Spermatozoa (PMID 16105676)
- diphenyleneiodonium inhibits the reaction [Quercetin results in increased sperm capacitation], in Spermatozoa (PMID 16105676)
